Caption: The NAFLD pathway enriched according to both SZ and NAFLD targets. The orange box marks the potential targets of SZ.
Paper: A Study on the Therapeutic Efficacy of San Zi Yang Qin Decoction for Non-Alcoholic Fatty Liver Disease and the Underlying Mechanism Based on Network Pharmacology. Yiping Li, et al. Evid Based Complement Alternat Med. 2021;2021:8819245. PMC7810527, F5
Pathway figure: NAFLD pathway enriched according to both SZ and NAFLD targets
